# GSK3

Organism: Mus musculus
Source: iPTMnet
Note: the organism is that of the substrates

Substrates (phosphorylation sites) (3):
- Cebpa (CCAAT/enhancer binding protein alpha): S230 (UniProt); T222 (UniProt); T226 (UniProt); PMID 17290224
- Dpysl3 (dihydropyrimidinase-like 3): S518 (UniProt); T514 (UniProt); PMID 19131326
- Arhgap31 (Rho GTPase activating protein 31): T776 (UniProt); PMID 16024771
